trigonelline
Homo sapiens, Comparative Toxicogenomics Database, MeSH C009560

Trigonelline results in decreased phosphorylation of protein:
- EGFR, MAPK1, MAPK3, NFE2L2 (PMID 33148531)

Trigonelline results in decreased expression of mRNA:
- HMOX1, NQO1 (PMID 33148531)

Trigonelline results in decreased expression of protein:
- HMOX1, NQO1 (PMID 33148531)

Interactions in context:
- ATG7 protein affects the reaction [trigonelline inhibits the reaction [Palmitic Acid results in increased expression of PPARG protein]] (PMID 30208301)
- ATG7 protein affects the reaction [trigonelline inhibits the reaction [Palmitic Acid results in increased expression of SREBF1 protein]] (PMID 30208301)
- trigonelline inhibits the reaction [Palmitic Acid results in decreased expression of ATG7 protein] (PMID 30208301)
- [trigonelline co-treated with Cisplatin] results in increased expression of BAX protein (PMID 33148531)
- [trigonelline co-treated with Etoposide] results in increased expression of BAX protein (PMID 33148531)
- [trigonelline co-treated with Cisplatin] results in decreased expression of BCL2 protein (PMID 33148531)
- [trigonelline co-treated with Etoposide] results in decreased expression of BCL2 protein (PMID 33148531)
- trigonelline inhibits the reaction [Palmitic Acid results in decreased expression of BECN1 protein] (PMID 30208301)
- [trigonelline co-treated with Cisplatin] results in increased cleavage of CASP3 protein (PMID 33148531)
- [trigonelline co-treated with Etoposide] results in increased cleavage of CASP3 protein (PMID 33148531)
- [trigonelline co-treated with ferric citrate] results in increased expression of DDIT3 mRNA (PMID 29959986)
- trigonelline inhibits the reaction [EGF protein results in increased phosphorylation of EGFR protein] (PMID 33148531)
- trigonelline inhibits the reaction [EGF protein results in increased phosphorylation of MAPK1 protein] (PMID 33148531)
- trigonelline inhibits the reaction [EGF protein results in increased phosphorylation of MAPK3 protein] (PMID 33148531)
- trigonelline inhibits the reaction [EGF protein results in increased phosphorylation of NFE2L2 protein] (PMID 33148531)
- [trigonelline co-treated with ferric citrate] results in increased expression of FTH1 mRNA (PMID 29959986)
- [trigonelline co-treated with ferric citrate] results in increased expression of FTL mRNA (PMID 29959986)
- trigonelline inhibits the reaction [Pyocyanine results in increased expression of GCLC mRNA] (PMID 24015256)
- trigonelline inhibits the reaction [iodixanol results in increased secretion of HEXB protein] (PMID 34774977)
- [trigonelline co-treated with ferric citrate] results in decreased expression of KEAP1 mRNA (PMID 29959986)
- trigonelline inhibits the reaction [ferric citrate affects the localization of NFE2L2 protein] (PMID 29959986)
- trigonelline inhibits the reaction [NFE2L2 protein results in decreased susceptibility to Cisplatin] (PMID 33148531)
- trigonelline inhibits the reaction [NFE2L2 protein results in decreased susceptibility to Etoposide] (PMID 33148531)
- trigonelline inhibits the reaction [Pyocyanine results in increased expression of and affects the localization of NFE2L2 protein] (PMID 24015256)
- trigonelline inhibits the reaction [ferric citrate results in increased expression of NQO1 protein] (PMID 29959986)
- trigonelline inhibits the reaction [Pyocyanine results in increased expression of NQO1 mRNA] (PMID 24015256)
- [trigonelline co-treated with Cisplatin] results in increased cleavage of PARP1 protein (PMID 33148531)
- [trigonelline co-treated with Etoposide] results in increased cleavage of PARP1 protein (PMID 33148531)
- trigonelline inhibits the reaction [iodixanol results in increased phosphorylation of PLCG1 protein] (PMID 34774977)
- trigonelline inhibits the reaction [Palmitic Acid results in increased expression of PPARG protein] (PMID 30208301)
- trigonelline inhibits the reaction [Palmitic Acid results in increased expression of SQSTM1 protein] (PMID 30208301)
- trigonelline inhibits the reaction [Palmitic Acid results in increased expression of SREBF1 protein] (PMID 30208301)

Effects on cell and tissue processes:
- trigonelline inhibits the reaction [[iodixanol affects cellular calcium ion homeostasis] which results in increased abundance of Calcium], in Mast Cells, Cell Line (PMID 34774977)
- trigonelline inhibits the reaction [ferric citrate results in increased detection of oxidative stress], in Kidney Tubules, Proximal, Epithelial Cells, Cell Line, Transformed, Cytosol (PMID 29959986)
- trigonelline inhibits the reaction [ferric citrate results in increased ferritin complex], in Kidney Tubules, Proximal, Epithelial Cells, Cell Line, Transformed (PMID 29959986)
- trigonelline inhibits the reaction [iodixanol results in increased histamine secretion], in Mast Cells, Cell Line (PMID 34774977)
- trigonelline inhibits the reaction [[NFE2L2 protein results in decreased susceptibility to Cisplatin] which results in increased negative regulation of apoptotic process], in Lung, Cell Line, Tumor (PMID 33148531)
- trigonelline inhibits the reaction [[NFE2L2 protein results in decreased susceptibility to Etoposide] which results in increased negative regulation of apoptotic process], in Lung, Cell Line, Tumor (PMID 33148531)
- trigonelline promotes the reaction [Cisplatin results in increased negative regulation of cell population proliferation], in Lung, Cell Line, Tumor (PMID 33148531)
- trigonelline promotes the reaction [Etoposide results in increased negative regulation of cell population proliferation], in Lung, Cell Line, Tumor (PMID 33148531)
- trigonelline results in increased negative regulation of cell population proliferation, in Lung, Cell Line, Tumor (PMID 33148531)
- trigonelline results in increased negative regulation of epidermal growth factor receptor signaling pathway, in Lung, Cell Line, Tumor (PMID 33148531)
- trigonelline results in increased negative regulation of ERK1 and ERK2 cascade, in Lung, Cell Line, Tumor (PMID 33148531)
- [trigonelline co-treated with Cisplatin] results in increased negative regulation of mitochondrial membrane potential, in Lung, Cell Line, Tumor (PMID 33148531)
- [trigonelline co-treated with Etoposide] results in increased negative regulation of mitochondrial membrane potential, in Lung, Cell Line, Tumor (PMID 33148531)
- [[trigonelline affects response to xenobiotic stimulus] affects the susceptibility to [2-tert-butylhydroquinone co-treated with leptomycin B]] which results in increased negative regulation of protein localization to nucleus, in Lung, Cell Line, Tumor (PMID 33148531)
- [[[trigonelline affects response to xenobiotic stimulus] affects the susceptibility to [2-tert-butylhydroquinone co-treated with leptomycin B]] which results in increased negative regulation of protein localization to nucleus] which affects the localization of NFE2L2 protein modified form, in Lung, Cell Line, Tumor (PMID 33148531)
- trigonelline results in increased negative regulation of protein localization to nucleus, in Lung, Cell Line, Tumor (PMID 33148531)
- [trigonelline results in increased negative regulation of protein localization to nucleus] which affects the localization of NFE2L2 protein modified form, in Lung, Cell Line, Tumor (PMID 33148531)
- [[trigonelline results in increased response to antineoplastic agent] which results in increased susceptibility to Cisplatin] which results in increased positive regulation of apoptotic process, in Lung, Cell Line, Tumor (PMID 33148531)
- [[trigonelline results in increased response to antineoplastic agent] which results in increased susceptibility to Etoposide] which results in increased positive regulation of apoptotic process, in Lung, Cell Line, Tumor (PMID 33148531)
- trigonelline inhibits the reaction [[NFE2L2 protein results in decreased susceptibility to Cisplatin] which results in increased positive regulation of mitochondrial membrane potential], in Lung, Cell Line, Tumor (PMID 33148531)
- trigonelline inhibits the reaction [[NFE2L2 protein results in decreased susceptibility to Etoposide] which results in increased positive regulation of mitochondrial membrane potential], in Lung, Cell Line, Tumor (PMID 33148531)
- trigonelline promotes the reaction [Etoposide results in increased positive regulation of reactive oxygen species biosynthetic process], in Lung, Cell Line, Tumor (PMID 33148531)
- trigonelline inhibits the reaction [Palmitic Acid affects regulation of autophagy], in Hep G2 Cells (PMID 30208301)
- trigonelline results in increased response to antineoplastic agent, in Lung, Cell Line, Tumor (PMID 33148531)
- [trigonelline results in increased response to antineoplastic agent] which results in increased susceptibility to Cisplatin, in Lung, Cell Line, Tumor (PMID 33148531)
- [trigonelline results in increased response to antineoplastic agent] which results in increased susceptibility to Etoposide, in Lung, Cell Line, Tumor (PMID 33148531)
- trigonelline affects response to xenobiotic stimulus, in Lung, Cell Line, Tumor (PMID 33148531)
- [trigonelline affects response to xenobiotic stimulus] affects the susceptibility to [2-tert-butylhydroquinone co-treated with leptomycin B], in Lung, Cell Line, Tumor (PMID 33148531)
